BolA family transcriptional regulator, general stress-responsive regulator
KEGG ortholog K05527
Symbol: bolA

## Functional classification
  KEGG Orthology (KO) > Brite Hierarchies > Protein families: genetic information processing > Transcription factors
  Transcription factors > Prokaryotic type > Other transcription factors > Others

## Genes in model organisms
  Escherichia coli K-12 MG1655: bolA
  Pseudomonas aeruginosa PAO1: bolA

## Cross-references
  COG: COG0271

## References
  Santos JM et al. The stationary-phase morphogene bolA from Escherichia coli is induced by stress during early stages of growth. Mol Microbiol 32:789-98 (1999) doi:10.1046/j.1365-2958.1999.01397.x
